Chlorpyrifos
Apis mellifera carnica, Comparative Toxicogenomics Database, MeSH D004390

Chlorpyrifos results in increased expression of mRNA:
- HBG3, ILP1, MRJP2, MRJP3, SIMA, VG (PMID 32683019)

Chlorpyrifos results in decreased expression of mRNA:
- BUFFY (PMID 32683019)
